Automatic matches of the figure's words to Homo sapiens gene names (unchecked): POLE3, RPL29P31, H3P11, POMC

Caption: Metabolic pathway for biosynthesis of Z,Z-FOH in E. coli. Blue background represents biosynthesis of DMAPP and IPP in EIP81 platform strain, green background represents biosynthesis of Z,Z-FOH on base of EIP81. Notation: Ac-CoA, acetyl coenzyme A; AcAc-CoA, acetoacetyl coenzyme A; HMG-CoA, 3-hydroxy-3-methylglutaryl coenzyme A; MVA, mevalonate; MVAPP, mevalonate-5-pyrophosphate; MVAP, mevalonate-5-phosphate; IPP, isopentenyl pyrophosphate; DMAPP, dimethylallyl pyrophosphate; NPP, neryl diphosphate; Z,Z-FPP, (2Z,6Z)-farnesyl diphosphate; Z,Z-FOH, (2Z,6Z)-farnesol. Enzymes in Z,Z-FOH biosynthetic pathway: MvaE, acetoacetyl-coenzyme A thiolase; MvaS, mevalonate synthase; MK, mevalonate kinase; PMK, phosphomevalonate kinase; PMD, diphosphomevalonate decarboxylase; IDI, IPP isomerase; tNPPS, truncated NPP synthase; Ef, Enterococcus faecalis; Mm, Methanosarcina mazei; Sc, Saccharomyces cerevisiae; Sl, Solanum lycopersicum
Paper: Metabolic Engineering for Efficient Production of Z,Z-Farnesol in E. coli. Mengyang Lei, et al. Microorganisms. 2023 Jun;11(6). PMC10303002, F1
Pathway figure: Metabolic pathway for biosynthesis of Z,Z-FOH in E
